Pathway: UMP biosynthesis via de novo pathway
Organism: Bacillus cereus (strain ZK / E33L)

Class: Pyrimidine metabolism

Sub-pathway: (S)-dihydroorotate from bicarbonate
Step 1 of 3: Carbamoyl phosphate synthase small chain, gene carA (BCE33L3646), UniProt Q636D9, EC 6.3.5.5
  hydrogencarbonate + L-glutamine + 2 ATP + H2O = carbamoyl phosphate + L-glutamate + 2 ADP + phosphate + 2 H(+) [RHEA:18633]
  L-glutamine + H2O = L-glutamate + NH4(+) [RHEA:15889]
  Evidence for the pathway: by sequence model
Step 1 of 3: Carbamoyl phosphate synthase large chain, gene carB (BCE33L3645), UniProt Q636E0, EC 6.3.4.16, 6.3.5.5
  hydrogencarbonate + L-glutamine + 2 ATP + H2O = carbamoyl phosphate + L-glutamate + 2 ADP + phosphate + 2 H(+) [RHEA:18633]
  hydrogencarbonate + NH4(+) + 2 ATP = carbamoyl phosphate + 2 ADP + phosphate + 2 H(+) [RHEA:18029]
  Cofactors: Mg(2+), Mn(2+)
  Evidence for the pathway: by sequence model
Step 2 of 3: Aspartate carbamoyltransferase catalytic subunit, gene pyrB (BCE33L3648), UniProt Q636D7, EC 2.1.3.2
  carbamoyl phosphate + L-aspartate = N-carbamoyl-L-aspartate + phosphate + H(+) [RHEA:20013]
  Evidence for the pathway: by sequence model
Step 3 of 3: Dihydroorotase, gene pyrC (BCE33L3647), UniProt Q636D8, EC 3.5.2.3
  (S)-dihydroorotate + H2O = N-carbamoyl-L-aspartate + H(+) [RHEA:24296]
  Cofactors: Zn(2+)
  Function: Catalyzes the reversible cyclization of carbamoyl aspartate to dihydroorotate.
  Evidence for the pathway: by sequence model

Sub-pathway: orotate from (S)-dihydroorotate (NAD(+) route)
Step 1 of 1: Dihydroorotate dehydrogenase B (NAD(+)), catalytic subunit, gene pyrD (BCE33L3643), UniProt Q636E2, EC 1.3.1.14
  (S)-dihydroorotate + NAD(+) = orotate + NADH + H(+) [RHEA:13513]
  Cofactors: FMN
  Location: Cytoplasm
Step 1 of 1: Dihydroorotate dehydrogenase B (NAD(+)), electron transfer subunit, gene pyrK (BCE33L3644), UniProt Q636E1
  Cofactors: [2Fe-2S] cluster, FAD
  Function: Responsible for channeling the electrons from the oxidation of dihydroorotate from the FMN redox center in the PyrD type B subunit to the ultimate electron acceptor NAD(+).
  Evidence for the pathway: by sequence model

Sub-pathway: UMP from orotate
Step 2 of 2: Orotidine 5'-phosphate decarboxylase, gene pyrF (BCE33L3642), UniProt Q636E3, EC 4.1.1.23
  orotidine 5'-phosphate + H(+) = UMP + CO2 [RHEA:11596]
  Function: Catalyzes the decarboxylation of orotidine 5'-monophosphate (OMP) to uridine 5'-monophosphate (UMP).
  Evidence for the pathway: by sequence model
